Relations of Homo sapiens LRCH2 in Comparative Toxicogenomics Database, through Pathway Commons
Pathway Commons computed the links between genes from records about chemicals. Many just mean that two genes share a chemical or a treatment in the cited papers.

LRCH2 is affected by 2-methylcholine [PMID 21179406]; 4,4'-sulfonyldiphenol [PMID 31601247]; CGP 52608 [PMID 28238834]; N(alpha)-methyl-L-tryptophan [PMID 31054353]; aflatoxin B1 [PMID 20106945, 27153756]; benzo[a]pyrene [PMID 27901495]; bisphenol A [PMID 31601247]; bisphenol F [PMID 31601247]; butanal [PMID 26079696]; cyclosporin A [PMID 20106945]; doxorubicin [PMID 29803840]; ethanol [PMID 23378141]; formaldehyde [PMID 23649840]; fulvestrant [PMID 31601247]; methyl methanesulfonate [PMID 23649840]; methylmercury chloride [PMID 28001369]; perfluorononanoic acid [PMID 32588087]; propanal [PMID 26079696]; silicon dioxide [PMID 23806026]; sodium arsenite [PMID 34032870, 37682722]; temozolomide [PMID 31758290]; trichostatin A [PMID 24935251]; valproic acid [PMID 19101580, 24935251, 25979313, 29154799].
LRCH2 is in a complex with RORA.